Curated chemical-gene interactions, Comparative Toxicogenomics Database
Organism: Mammalia

Interactions in context:
- HDC protein results in increased chemical synthesis of the compound (PMID 11306145)

Compound: Histamine (MeSH D006632)
